MNXR161771: Phospholipid: diacylglycerol acyltransferase (14:0/14:0/16:1(9Z))

Reaction: Phosphatidylethanolamine(14:0/16:1(9Z)) (MNXM1093836) + 1,2 ditetradecanoylglycerol (MNXM2902) = Triacylglycerol (14:0/14:0/16:1(9Z)) (MNXM1094158) + 1-tetradecanoyl-sn-glycero-3-phosphoethanolamine (MNXM1369092)
Not balanced or not checked.
Compounds:
- Phosphatidylethanolamine(14:0/16:1(9Z)) (MNXM1093836; biggM:pe1401619Z)
- 1,2 ditetradecanoylglycerol (MNXM2902; chebi:83320), C31H60O5, charge 0, SMILES CCCCCCCCCCCCCC(=O)OCC(CO)OC(=O)CCCCCCCCCCCCC
- Triacylglycerol (14:0/14:0/16:1(9Z)) (MNXM1094158; biggM:tag1401401619Z)
- 1-tetradecanoyl-sn-glycero-3-phosphoethanolamine (MNXM1369092; chebi:84299), C19H40NO7P, charge 0, SMILES CCCCCCCCCCCCCC(=O)OC[C@@H](O)COP(=O)([O-])OCC[NH3+]

The same reaction in each source database:
- BiGG PLDAGAT_MYRS_MYRS_HDE_PE_9_c (Phospholipid: diacylglycerol acyltransferase (14:0/14:0/16:1(9Z))): 1-Acyl-sn-glycero-3-phosphoethanolamine (n-C14:0) + Triacylglycerol (14:0/14:0/16:1(9Z)) = 1,2-Diacyl-sn-glycerol (ditetradecanoyl, n-C14:0) + Phosphatidylethanolamine(14:0/16:1(9Z))
